Caption: Ingenuity Pathway Analysis (IPA) of data from meta-analyses of published proteomic studies on exosomes and microvesicles. a Molecules implicated in viral entry by caveola- and clathrin-mediated endocytosis as well as by macropinocytosis. Shaded symbols represent molecules identified in exosomes. As shown, several exosomal proteins are present in the IPA knowledgebase as molecules that facilitate the entry of different viruses. b Molecules involved in integrin signaling. Shaded symbols represent published microvesicle-associated proteins as key participants of integrin signaling
Paper: Membrane vesicles, current state-of-the-art: emerging role of extracellular vesicles. Bence György, et al. Cell Mol Life Sci. 2011 Aug;68(16):2667-2688. PMC3142546, F6
Pathway figure: Ingenuity Pathway Analysis (IPA) of data from meta-analyses of published proteomic studies on exosomes and microvesicles
